Pathway figure: Estrogen receptor (ER) signaling and crosstalk with oncogenic pathways in EC
Paper: Molecular Pharmacological Interventions for Endometrial Cancer: A Comprehensive Review. Wei Qin, et al. Drug Des Devel Ther. 2025;19(NA). PMC12399865, F3
Automatic matches of the figure's words to Homo sapiens gene names (unchecked): CTNNB1, APC, TSC2, TSC1, RHEB, GPER1

Caption: Estrogen receptor (ER) signaling and crosstalk with oncogenic pathways in EC.This figure comprehensively illustrates the molecular interplay between estrogen receptor (ER) signaling and key oncogenic pathways in endometrial cancer. The schematic depicts three interconnected networks: (1) Classical ER signaling involving receptor dimerization, ERE binding, and transcriptional regulation; (2) The canonical Wnt/β-catenin pathway initiated by LRP5/6-Frizzled receptor activation, progressing through GSK-3β/CK1α-mediated β-catenin stabilization and culminating in TCF/LEF-dependent transcription; and (3) GPER1-triggered PI3K/Akt/mTOR cascade leading to enhanced protein synthesis and proliferation via Rheb-mTORC1 activation. The diagram particularly highlights pathway crosstalk, including ER-mediated Wnt modulation and GPER1’s non-genomic PI3K activation, which collectively drive tumor progression through convergent regulation of cell cycle and survival mechanisms. These interactions provide mechanistic insights for current therapies (SERMs, mTOR inhibitors) and emerging targeted approaches (Wnt pathway inhibitors), while demonstrating the rationale for combination strategies that simultaneously target multiple signaling nodes in EC treatment
